LPS lipid A biosynthesis in Buchnera aphidicola subsp. Acyrthosiphon pisum (strain 5A)

Class: Bacterial outer membrane biogenesis

Member: Bifunctional protein GlmU, gene glmU (BUAP5A_027), UniProt B8D8J0, EC 2.7.7.23, 2.3.1.157
  alpha-D-glucosamine 1-phosphate + acetyl-CoA = N-acetyl-alpha-D-glucosamine 1-phosphate + CoA + H(+) [RHEA:13725]
  N-acetyl-alpha-D-glucosamine 1-phosphate + UTP + H(+) = UDP-N-acetyl-alpha-D-glucosamine + diphosphate [RHEA:13509]
  Cofactors: Mg(2+)
  Location: Cytoplasm
  Evidence for the pathway: by sequence model
